A KEGG ortholog group

[Diseases]
  Myopia (H02041)

[Functional classification]
  KEGG Orthology (KO) > Not Included in Pathway or Brite > Unclassified: signaling and cellular processes > Signaling proteins

The ortholog described above: arrestin-C
KEGG ortholog K13801
Symbol: ARR3

[Genes in model organisms]
  Homo sapiens (human): ARR3
  Mus musculus (house mouse): Arr3
  Rattus norvegicus (rat): Arr3
  Danio rerio (zebrafish): arr3a, arr3b

[References]
  Murakami A et al. X-arrestin: a new retinal arrestin mapping to the X chromosome. FEBS Lett 334:203-9 (1993) PMID:8224247
  Alvarez CE. On the origins of arrestin and rhodopsin. BMC Evol Biol 8:222 (2008) doi:10.1186/1471-2148-8-222
  Gurevich EV and Gurevich VV. Arrestins: ubiquitous regulators of cellular signaling pathways. Genome Biol 7:236 (2006) doi:10.1186/gb-2006-7-9-236
